Pathway: riboflavin biosynthesis
Organism: Stenotrophomonas maltophilia (strain K279a)

Class: Cofactor biosynthesis

Sub-pathway: riboflavin from 2-hydroxy-3-oxobutyl phosphate and 5-amino-6-(D-ribitylamino)uracil
Step 1 of 2: 6,7-dimethyl-8-ribityllumazine synthase, gene ribH (Smlt0729), UniProt B2FNL3, EC 2.5.1.78
  (2S)-2-hydroxy-3-oxobutyl phosphate + 5-amino-6-(D-ribitylamino)uracil = 6,7-dimethyl-8-(1-D-ribityl)lumazine + phosphate + 2 H2O + H(+) [RHEA:26152]
  Function: Catalyzes the formation of 6,7-dimethyl-8-ribityllumazine by condensation of 5-amino-6-(D-ribitylamino)uracil with 3,4-dihydroxy-2-butanone 4-phosphate. This is the penultimate step in the biosynthesis of riboflavin.
  Evidence for the pathway: by sequence model
